Pathway figure: Native bacterial consortium degrades estriol in domestic sewage and activated sludge via the 4,5-seco pathway and requires estriol to retain its biodegradation phenotype
Paper: A native bacterial consortium degrades estriol in domestic sewage and activated sludge via the 4,5-seco pathway and requires estriol to retain its biodegradation phenotype. Jaleela S. Hashem, et al. Microbiol Spectr. 2025 Oct;13(10). PMC12502722, F5

Caption: Proposed pathway for E3 biodegradation by the IF-consortium
